Reaction: 1D-myo-inositol 1,4,5,6-tetrakisphosphate + ATP = H(+) + ADP + 1D-myo-inositol 1,2,4,5,6-pentakisphosphate
Mass and charge balanced.

The same reaction in each source database:
- MetaCyc: D-myo-inositol (1,4,5,6)-tetrakisphosphate + ATP => H+ + D-myo-inositol (1,2,4,5,6)-pentakisphosphate + ADP
- ModelSEED: ATP + Inositol 1,4,5,6-tetrakisphosphate = ADP + H+ + Inositol 1,2,4,5,6-pentakisphosphate

Names: RXN-7182.c
EC numbers: 2.7.1; 2.7.1.-
Source identifiers: MetaCyc RXN-7182, ModelSEED rxn24252
MetaNetX MNXR121906
